SynGO synapse annotation of Stxbp5l
Organism: Mus musculus
Type: Gene Ontology causal activity model
Rationale: Geerts et al study the distribution of tomosyn-2 in mouse hippocampal neurons by immunocytochemistry and live cell imaging. The data shows colocalization of tomosyn-2 with the SV/DCV marker VAMP2 and and the DCV marker chromogranin B (including quantification of the colocalization using Pearson's correlation and Manders overlap) in fixed neurons. Time-lapse imaging and corresponding kymographs show co-migration of tomosyn-2 with synapsin 1, suggesting indirectly their common association to synaptic vesicles, however this finding requires further evidence.. Experimental description: Neuronal cultures Animals were housed, bred and experimentally used according to Institutional guidelines and Dutch and U.S. governmental laws with prior approval from the institutional animal research ethics committee ("Dierexperimentencommissie Vrije Universiteit/VU medisch centrum"; approval number FGA11-03), ensuring minimum discomfort of animals. All procedures were approved by the C57BL/6 wild type mice were obtained from Harlan (Horst, The Netherlands). Tom-1KO/KO and Syt-1KO/KO mice were described
Gene products: Stxbp5l

Annotated activities:
1. activity of Stxbp5l [PMID 28746398]
   occurs in: neuronal dense core vesicle (part of hippocampal formation) [PMID 28746398]